An enzyme

[Reaction]
- a long-chain aldehyde + NAD+ + H2O = a long-chain carboxylate + NADH + 2 H+

[Reactions in KEGG]
- Hexadecanal + NAD+ + H2O <=> Hexadecanoic acid + NADH + H+ (R01704)
- Long-chain aldehyde + NAD+ + H2O <=> Long-chain carboxylate + NADH + H+ (R02039)

[Substrates]
- long-chain aldehyde; NAD+; H2O

[Products]
- long-chain carboxylate; NADH; H+

[Pathways]
- Fatty acid degradation (map00071)

Name of this enzyme: long-chain-aldehyde dehydrogenase
EC 1.2.1.48
Class: Oxidoreductases > Acting on the aldehyde or oxo group of donors > With NAD+ or NADP+ as acceptor
Systematic name: long-chain-aldehyde:NAD+ oxidoreductase
Also called: long-chain aliphatic aldehyde dehydrogenase; long-chain fatty aldehyde dehydrogenase; fatty aldehyde:NAD+ oxidoreductase

[Comment]
- The best substrate is dodecylaldehyde.

[History]
- EC 1.2.1.48 created 1984

[References]
- Lebeault JM et al. [Alcohol and aldehyde dehydrogenases of Candida tropicalis cultivated on hydrocarbons] Biochim Biophys Acta 220:373-85 (1970) PMID:5499619
- Moreau RA and Huang AH. Oxidation of fatty alcohol in the cotyledons of jojoba seedlings. Arch Biochem Biophys 194:422-30 (1979) PMID:36040
- Moreau RA and Huang AHC. Enzymes of wax ester catabolism in jojoba. Methods Enzymol 71:804-813 (1981)
